A lipid-related gene of Rattus norvegicus (LIPID MAPS Proteome Database).

KEGG pathways: Other glycan degradation; Sphingolipid metabolism
Reactome pathways: Asparagine N-linked glycosylation; Biosynthesis of the N-glycan precursor (dolichol lipid-linked oligosaccharide, LLO) and transfer to a nascent protein; Glycosphingolipid metabolism; Metabolism; Metabolism of lipids and lipoproteins; Metabolism of proteins; Post-translational protein modification; Sialic acid metabolism; Sphingolipid metabolism; Synthesis of substrates in N-glycan biosythesis
GO function: exo-alpha-sialidase activity (IEA)
GO process: ganglioside catabolic process (IEA); glycoprotein catabolic process (IEA); oligosaccharide catabolic process (IEA)
GO component: lysosome (IEA); mitochondrion (IEA); organelle inner membrane (IEA)
Domains: Sialidase family; Sialidase-4; Sialidases

This is Neu4, sialidase 4 (Rattus norvegicus).